Ortholog: Orbivirus RNA-directed RNA polymerase
KEGG ortholog K26262
Symbol: VP1
EC: 2.7.7.48
